# BOLA2-GLRX3 iron-sulfur cluster assembly complex
Type: complex
Organism: Homo sapiens
Identifier: SIGNOR-C642
Members: GLRX3, BOLA2

Targets:
- BOLA2-GLRX3 iron-sulfur cluster assembly complex (complex) up-regulates the quantity of iron-sulfur cluster (small molecule) by chemical modification. PMID 22309771